Pathway: phospholipid metabolism
Organism: Yersinia pestis bv. Antiqua (strain Nepal516)

Class: Lipid metabolism

Member: Phosphate acyltransferase, gene plsX (YPN_2033), UniProt Q1CI18, EC 2.3.1.274
  a fatty acyl-[ACP] + phosphate = an acyl phosphate + holo-[ACP] [RHEA:42292]
  Location: Cytoplasm
  Evidence for the pathway: by sequence model
Member: Glycerol-3-phosphate acyltransferase, gene plsY (YPN_0507), UniProt Q1CME1, EC 2.3.1.275
  an acyl phosphate + sn-glycerol 3-phosphate = a 1-acyl-sn-glycero-3-phosphate + phosphate [RHEA:34075]
  Location: Cell inner membrane; Multi-pass membrane protein
  Function: Catalyzes the transfer of an acyl group from acyl-phosphate (acyl-PO(4)) to glycerol-3-phosphate (G3P) to form lysophosphatidic acid (LPA). This enzyme utilizes acyl-phosphate as fatty acyl donor, but not acyl-CoA or acyl-ACP.
  Evidence for the pathway: by sequence model
